OR2T35 (Homo sapiens): relations recorded in Comparative Toxicogenomics Database

OR2T35 is affected by Resveratrol [PMID 23557933]; aflatoxin B1 [PMID 27153756]; atrazine [PMID 22378314].